Transcription factor: PBX4 (PBX homeobox 4)
Species: Homo sapiens
Database: CollecTRI
Content: signed transcription factor to target gene interactions collected from curated and text-mined resources

Repressed targets (1):
- FGF8 (fibroblast growth factor 8): SIGNOR; PMID 10026229

Targets with no sign in the literature, counted as activated by default (2):
- LPAR1 (lysophosphatidic acid receptor 1): ExTRI; PMID 11353786
- PGK2 (phosphoglycerate kinase 2): ExTRI; PMID 17875925
